H2 + a menaquinone + 2 H(+)(in) = a menaquinol + 2 H(+)(out)
Rhea reaction RHEA:29047

Left side:
- H2 [dihydrogen]: CHEBI:18276; formula H2, charge 0; SMILES [H][H]
- a menaquinone: POLYMER:9537; formula C11H8O2(C5H8)n, charge (0)(0)n; polymer of CHEBI:16374
- 2 x H(+) [hydron] (inside): CHEBI:15378; formula H, charge 1; SMILES [H+]
Right side:
- a menaquinol: POLYMER:9539; formula C11H10O2(C5H8)n, charge (0)(0)n; polymer of CHEBI:18151
- 2 x H(+) [hydron] (outside): CHEBI:15378; formula H, charge 1; SMILES [H+]
Status: approved, transport across a membrane, chemically balanced.
Cross-references: EcoCyc RXN0-5256; MetaCyc RXN0-5256; KEGG R02965
